Automatic matches of the figure's words to Homo sapiens gene names (unchecked): SLC26A4, PTGDS, RREB1, ZNF644, RUNX2, F10, PCID2, FAM110A, DIXDC1

Caption: Pathway analysis of carotenoid metabolic in sweetpotato flesh. This pathway was constructed based on the KEGG pathway and references. GGPP, geranylgeranyl diphosphate; PSY, 15-cis-phytoene synthase; PDS, 15-cis-phytoene desaturase; Z-ISO, 15-cis-ζ-carotene isomerase; ZDS, ζ-carotene desaturase; CRTISO, prolycopene isomerase; LCYB, lycopene β-cyclase; LCYE, lycopene ϵ-cyclase; DWARF27, β-carotene isomerase D27; CCD1, carotenoid cleavage dioxygenase 1; CCD4, carotenoid cleavage dioxygenase 4; CCD7, carotenoid cleavage dioxygenase 7; CHYB, β-carotene hydroxylase; CYP97B2, cytochrome P450 97B2-type epsilon-hydroxylase; ZEP, zeaxanthin epoxidase; VDE, violaxanthin de-epoxidase; NSY, neoxanthin synthase; NCED, 9-cis-epoxycarotenoid dioxygenase; ABA2, xanthoxin dehydrogenase; CYP707A, (+)-abscisic acid 8’-hydroxylase. Heatmap of the expression of DEGs involved in carotenoid synthesis pathway, rows and columns represent gene names and samples (from left to right is W, LY, Y, O and OR), respectively.
Paper: Integrated analysis of carotenoid metabolites and transcriptome identifies key genes controlling carotenoid compositions and content in sweetpotato tuberous roots (Ipomoea batatas L.). Ruixue Jia, et al. Front Plant Sci. 2022;13:993682. PMC9632283, F3
Pathway figure: Integrated analysis of carotenoid metabolites and transcriptome identifies key genes controlling carotenoid compositions and content in sweetpotato tuberous roots (Ipomoea batatas L.)
